Reaction: H(+) + acetate + isobutanol = isobutyl acetate + H2O
Mass and charge balanced.
Compounds:
- H(+) (MNXM1; mnx:PROTON), H, charge 1, SMILES [H+]
- acetate (MNXM26; chebi:30089), C2H3O2, charge -1, SMILES CC(=O)[O-]
- isobutanol (MNXM5188; chebi:46645), C4H10O, charge 0, SMILES CC(C)CO
- isobutyl acetate (MNXM57835; chebi:50569), C6H12O2, charge 0, SMILES CC(=O)OCC(C)C
- H2O (WATER; mnx:WATER), H2O, charge 0, SMILES [H]O[H]

The same reaction in each source database:
- BiGG: Acetate + H+ + Isobutyl alcohol C4H10O = H2O H2O + Isobutyl acetate C6H12O2
- MetaCyc: isobutyl acetate + H2O => isobutanol + acetate + H+
- SABIO-RK: H2O + Isobutyl acetate = Acetate + Isobutanol
- ModelSEED: H2O + isobutyl acetate = Acetate + H+ + Isobutyl alcohol
- ModelSEED: H2O + 2-methyl-1-propyl acetate = Acetate + H+ + Isobutyl alcohol

Names: Isobutyl acetate hydrolyzing esterase; Isobutyl acetate-hydrolyzing esterase; ACHLE2; isoamyl acetate esterase
EC numbers: 3.1; 3.1.1.112 (isoamyl acetate esterase)
Source identifiers: BiGG ACHLE2, MetaCyc RXN-19386, SABIO-RK 13428, ModelSEED rxn13216, ModelSEED rxn41866
MetaNetX MNXR95263
